superoxide radicals degradation in Escherichia coli str. K-12 substr. W3110
Subsystem of iEC1372_W3110, a genome-scale metabolic model of Escherichia coli str. K-12 substr. W3110. It holds 1 reaction and 1 gene.
The model file names no subsystems; reactions are grouped by the subsystem or pathway that their identifiers have in BiGG, VMH, KEGG or MetaCyc, so a group may be only a fragment of its pathway.

1. Superoxide dismutase, EC 1.15.1.1
   2 H+ + 2 Superoxide anion -> Hydrogen peroxide + O2  (periplasm)
   Genes: Y7U_RS08630 Closed in the default model.